Fibroblast growth factor 8 (gene FGF8, UniProt P55075, HMDBP10734, locus 10q24); also called AIGF, Androgen-induced growth factor, FGF-8, HBGF-8, Heparin-binding growth factor 8

Organism: Homo sapiens
Location: Secreted
General function: Involved in growth factor activity
Specific function: Stimulates growth of the cells in an autocrine manner. Mediates hormonal action on the growth of cancer cells
Domains: FGF (PF00167)

Associated metabolites
Heparin

Gene Ontology
Function: receptor binding; protein binding; binding; growth factor activity

References
PMID 15489334, PMID 7737407, PMID 8891346, PMID 8661131, PMID 8700553, PMID 11341643, PMID 18596921